Other reactions (pathway) (part 6 of 10)

ModelSEED model template for Gram-positive bacteria, version 7. Each reaction is followed by the functional roles that bring it into a model.

2 L-Glutamate + Oxidizedferredoxin <=> 2-Oxoglutarate + L-Glutamine + 2 H+ + Reducedferredoxin (rxn05760; gapfilling)
O2 + 2 2-Polyprenylphenol => 2 5-Hydroxy-2-polyprenylphenol (rxn05768; gapfilling)
L-Glutamine + Acyl-CoA => CoA + 2 H+ + N-Acyl-L-glutamine (rxn05860; conditional)
NAD + H2 => NADH + H+ (rxn05887; conditional)
  requires: NAD-reducing [NiFe] hydrogenase HoxFUYH(E), subunit beta (HoxH) (EC 1.12.1.2) OR NAD-reducing hydrogenase subunit beta (EC 1.12.1.2)
NH3 + Pyruvate + H+ + Cl- <=> H2O + 3-Chloro-L-alanine (rxn05923; gapfilling)
CoA + 2-Oxobutyrate + Oxidizedferredoxin <=> CO2 + H+ + Propionyl-CoA + Reducedferredoxin (rxn05940; gapfilling)
2 H+ + 5-10-Methylenetetrahydrofolate + Reducedferredoxin <=> 5-Methyltetrahydrofolate + Oxidizedferredoxin (rxn05942; gapfilling)
3-phosphoadenylylsulfate + Thiol <=> Adenosine 3-5-bisphosphate + S-Alkyl thiosulfate (rxn05944; conditional)
3-phosphoadenylylsulfate + Phenol <=> Adenosine 3-5-bisphosphate + H+ + Arylsulfate (rxn05946; conditional)
H+ + 4MOP + Lipoamide => CO2 + S-(3-Methylbutanoyl)-dihydrolipoamide-E (rxn06031; conditional)
2 Cytochrome c3+ + QH2 <=> 2 H+ + 2 Cytochrome c2+ + Q (rxn06106; conditional)
O2 + 3 S-Adenosyl-L-methionine + 5-Hydroxy-2-polyprenylphenol => 3 S-Adenosyl-homocysteine + 3 H+ + QH2 (rxn06107; gapfilling)
NAD + QH2 <=> NADH + H+ + Q (rxn06108; conditional)
Nitrate + QH2 <=> H2O + Nitrite + Q (rxn06110; conditional)
  requires: hydrazine oxidoreductase (EC 1.7.99.8)
2 NADH + 4 H+ + Malonyl-CoA + strcoa => H2O + 2 NAD + CoA + CO2 + Icosanoyl-CoA (rxn06135; conditional)
2 NADPH + 4 H+ + Malonyl-CoA + strcoa => H2O + 2 NADP + CoA + CO2 + Icosanoyl-CoA (rxn06136; conditional)
ATP + Protein tyrosine => ADP + Protein tyrosine phosphate (rxn06181; conditional)
H2O + Protein tyrosine phosphate => Phosphate + H+ + Protein tyrosine (rxn06182; conditional)
3-phosphoadenylylsulfate + Protein tyrosine <=> Adenosine 3-5-bisphosphate + H+ + Protein tyrosine-O-sulfate (rxn06183; conditional)
Acetyl-CoA + beta-D-Galactoside => CoA + 6-Acetyl-beta-D-galactoside (rxn06190; conditional)
S-Adenosyl-L-methionine + Protein glutamate <=> S-Adenosyl-homocysteine + Protein glutamate methyl ester (rxn06195; conditional)
H2O + Protein glutamate methyl ester <=> H+ + Methanol + Protein glutamate (rxn06196; conditional)
Phosphoenolpyruvate + Protein histidine <=> Pyruvate + Protein N-pros-phosphohistidine (rxn06200; conditional)
ATP + N-Acyl-D-mannosamine => ADP + N-Acyl-D-mannosamine 6-phosphate (rxn06206; conditional)
NAD + N-Acyl-D-mannosamine <=> NADH + H+ + N-Acyl-D-mannosaminolactone (rxn06207; conditional)
N-Acyl-D-mannosamine 6-phosphate <=> N-Acyl-D-glucosamine 6-phosphate (rxn06240; conditional)
UDP-galactose + beta-D-Galactosyl-1,4-N-acetyl-D-glucosaminyl-R <=> UDP + alpha-D-Galactosyl-1,3-beta-D-galactosyl-1,4-N-acetyl-D- glucosaminyl-R (rxn06244; conditional)
S-Adenosyl-L-methionine + DNA adenine <=> S-Adenosyl-homocysteine + H+ + DNA 6-methylaminopurine (rxn06285; conditional)
Acetyl-CoA + Monoterpenol => CoA + Monoterpenol acetate ester (rxn06296; conditional)
ATP + Myosin light chain => ADP + Myosin light chain phosphate (rxn06325; conditional)
H2O + Myosin light chain phosphate => Phosphate + H+ + Myosin light chain (rxn06326; conditional)
O2 + 2-Oxoglutarate + Procollagen L-proline => CO2 + Succinate + Procollagen trans-3-hydroxy-L-proline (rxn06345; conditional)
O2 + 2-Oxoglutarate + Procollagen L-proline => CO2 + Succinate + Procollagen trans-4-hydroxy-L-proline (rxn06346; conditional)
ATP + [Acetyl-CoA carboxylase] => ADP + [Acetyl-CoA carboxylase] phosphate (rxn06355; conditional)
H2O + [Acetyl-CoA carboxylase] phosphate => Phosphate + H+ + [Acetyl-CoA carboxylase] (rxn06356; conditional)
H2O + ADP-D-ribosyl-[dinitrogen reductase] <=> ADP-D-ribose + [Dinitrogen reductase] (rxn06381; gapfilling)
NAD + [Dinitrogen reductase] <=> H+ + Nicotinamide + ADP-D-ribosyl-[dinitrogen reductase] (rxn06382; conditional)
ATP + [Pyruvate dehydrogenase (acetyl-transferring)] => ADP + [Pyruvate dehydrogenase (acetyl-transferring)] phosphate (rxn06383; conditional)
H2O + [Pyruvate dehydrogenase (acetyl-transferring)] phosphate => Phosphate + H+ + [Pyruvate dehydrogenase (acetyl-transferring)] (rxn06384; conditional)
ATP + [L-Glutamate:ammonia ligase (ADP-forming)] => PPi + H+ + Adenylyl-[L-glutamate:ammonia ligase (ADP-forming)] (rxn06390; conditional)
H2O + Adenylyl-[L-glutamate:ammonia ligase (ADP-forming)] <=> AMP + H+ + [L-Glutamate:ammonia ligase (ADP-forming)] (rxn06391; conditional)
H2O + N-Acetyl-D-glucosaminylphosphatidylinositol <=> Acetate + H+ + D-Glucosaminylphosphatidylinositol (rxn06392; conditional)
UDP-N-acetylglucosamine + N-Acetyl-beta-D-glucosaminyl-1,3-N-acetyl-D-galactosaminyl-R <=> UDP + N-Acetyl-beta-D-glucosaminyl-1,6-(N-acetyl-beta-D-glucosaminyl-1,3)- N-acetyl-D-galactosaminyl-R (rxn06397; conditional)
H2O + [3-Methyl-2-oxobutanoate dehydrogenase (lipoamide)] phosphate => Phosphate + H+ + [3-Methyl-2-oxobutanoate dehydrogenase (lipoamide)] (rxn06398; conditional)
ATP + [3-Methyl-2-oxobutanoate dehydrogenase (lipoamide)] => ADP + [3-Methyl-2-oxobutanoate dehydrogenase (lipoamide)] phosphate (rxn06399; conditional)
GDP-L-fucose + 1,4-beta-Galactosyl-N-acetyl-D-glucosaminyl-R <=> GDP + 1,4-beta-D-Galactosyl-(alpha-1,3-L-fucosyl)-N-acetyl-D-glucosaminyl- R (rxn06400; conditional)
(3Z)-Phytochromobilin + Oxidizedferredoxin <=> 2 H+ + Biliverdin + Reducedferredoxin (rxn06451; gapfilling)
UDP-galactose + Galactogen <=> UDP + 1,6-beta-D-Galactosylgalactogen (rxn06452; conditional)
Acetyl-CoA + 2-Arylethylamine => CoA + N-Acetyl-2-arylethylamine (rxn06476; conditional)
Acetyl-CoA + Gentamicin C => CoA + N3'-Acetylgentamicin C (rxn06478; conditional)
S-Adenosyl-L-methionine + G(5')pppR-RNA <=> S-Adenosyl-homocysteine + m7G(5')pppR-RNA (rxn06490; conditional)
GTP + (5')ppPur-mRNA => PPi + H+ + G(5')pppR-RNA (rxn06499; conditional)
Pyruvate + 2 H+ + 2,2-Dialkylglycine => CO2 + L-Alanine + Dialkyl ketone (rxn06509; conditional)
S-Adenosyl-L-methionine + m7G(5')pppR-RNA <=> S-Adenosyl-homocysteine + H+ + m7G(5')pppRm-RNA (mRNA containing a 2'-O-methylpurine cap) (rxn06531; conditional)
Myristoyl-CoA + Glycylpeptide => CoA + H+ + N-Tetradecanoylglycylpeptide (rxn06549; conditional)
Thioglycolate + 3-Chloro-L-alanine <=> H+ + Cl- + L-Carbocisteine (rxn06551; conditional)
L-Glutamine + D-Glutamyl-peptide <=> NH3 + 5-Glutamyl-D-glutamyl-peptide (rxn06554; gapfilling)
Palmitoyl-CoA + Myelin proteolipid => CoA + O-Palmitoyl-[myelin proteolipid] (rxn06559; conditional)
H+ + Protein + Dolichyl phosphate D-mannose <=> Dolichyl phosphate + O-D-Mannosylprotein (rxn06575; gapfilling)
O2 + 2-Oxoglutarate + Peptide L-aspartate => CO2 + Succinate + Peptide 3-hydroxy-L-aspartate (rxn06576; conditional)
NAD + Diphthamide <=> H+ + Nicotinamide + EF-2 N-(ADP-D-ribosyl)diphthamide (rxn06577; conditional)
GDP-L-fucose + beta-D-Galactosyl-R <=> GDP + alpha-L-Fucosyl-1,2-beta-D-galactosyl-R (rxn06581; conditional)
H2O + trdox + Peptide-L-methionine <=> trdrd + Peptide-L-methionine (S)-S-oxide (rxn06595; conditional)
Acetyl-CoA + alpha-Tubulin L-lysine => CoA + alpha-Tubulin N6-acetyl-L-lysine (rxn06616; conditional)
Carbamoylphosphate + 3-Hydroxymethyl ceph-3-em-4-carboxylate => Phosphate + 3-Carbamoyloxymethylcephem (rxn06636; conditional)
H2O + 2'-Deoxyribonucleoside diphosphate + trdox <=> trdrd + Ribonucleoside diphosphate (rxn06641; conditional)
H2O + 2'-Deoxyribonucleoside triphosphate + trdox <=> Ribonucleoside triphosphate + trdrd (rxn06648; conditional)
Acetyl-CoA + Ribosomal-protein L-alanine => CoA + Ribosomal-protein N-acetyl-L-alanine (rxn06649; conditional)
UDP-galactose + 2-(2-Hydroxyacyl)sphingosine <=> UDP + 1-(beta-D-Galactosyl)-2-(2-hydroxyacyl)sphingosine (rxn06653; conditional)
3 NADPH + 3 O2 + 3 H+ + Methostenol => 4 H2O + 3 NADP + CO2 + Lathosterol (rxn06655; conditional)
GDP-mannose + Chitobiosyldiphosphodolichol <=> GDP + alpha-D-Mannosylchitobiosyldiphosphodolichol (rxn06656; conditional)
Acetyl-CoA + 2-Deoxystreptamine antibiotic => CoA + N3'-Acetyl-2-deoxystreptamine antibiotic (rxn06660; conditional)
Methanol + trans-Cinnamoyl beta-D-glucoside <=> D-Glucose + Methyl cinnamate (rxn06683; conditional)
Ethanol + trans-Cinnamoyl beta-D-glucoside <=> D-Glucose + Ethyl cinnamate (rxn06684; conditional)
UDP-galactose + D-Galactosyl-1,4-beta-D-glucosyl-R <=> UDP + D-Galactosyl-1,3-beta-D-galactosyl-1,4-beta-D-glucosyl-R (rxn06690; conditional)
ATP + Acetate + Citrate (pro-3S)-lyase (thiol form) => PPi + AMP + H+ + Citrate (pro-3S)-lyase (acetyl form) (rxn06694; conditional)
H2O + Citrate (pro-3S)-lyase (acetyl form) <=> Acetate + H+ + Citrate (pro-3S)-lyase (thiol form) (rxn06695; conditional)
H2O + DGDG <=> Galactose + MGDG (rxn06701; gapfilling)
H2O + [Hydroxymethylglutaryl-CoA reductase (NADPH)] phosphate => Phosphate + H+ + [Hydroxymethylglutaryl-CoA reductase (NADPH)] (rxn06720; conditional)
ATP + [Hydroxymethylglutaryl-CoA reductase (NADPH)] => ADP + [Hydroxymethylglutaryl-CoA reductase (NADPH)] phosphate (rxn06725; conditional)
ATP + BIOT + Apo-[acetyl-CoA carboxylase] => PPi + AMP + H+ + Holo-[acetyl-CoA carboxylase] (rxn06726; conditional)
ATP + BIOT + Apo-[methylmalonyl-CoA-carboxyltransferase] => PPi + AMP + H+ + Holo-[methylmalonyl-CoA-carboxyltransferase] (rxn06727; conditional)
CMP-N-acetylneuraminate + alpha-N-Acetylneuraminyl-2,3-beta-D-galactosyl-R <=> CMP + H+ + alpha-N-Acetylneuraminyl-2,8-alpha-N-acetylneuraminyl-2,3-beta-D- galactosyl-R (rxn06728; conditional)
ATP + BIOT + Apo-[propionyl-CoA-carboxylase (ATP-hydrolysing)] => PPi + AMP + H+ + Holo-[propionyl-CoA-carboxylase (ATP-hydrolysing)] (rxn06734; conditional)
CMP-N-acetylneuraminate + beta-D-Galactosyl-1,3-N-acetyl-D-galactosaminyl-R <=> CMP + H+ + alpha-N-Acetylneuraminyl-2,3-beta-D-galactosyl-1,3-N-acetyl-alpha-D- galactosaminyl-R (rxn06740; conditional)
UDP-N-acetyl-D-galactosamine + D-Glucuronyl-N-acetyl-1,3-beta-D-galactosaminylproteoglycan <=> UDP + N-Acetyl-beta-D-galactosaminyl-1,4-beta-D-glucuronyl-N-acetyl-1,3- beta-D-galactosaminylproteoglycan (rxn06741; conditional)
ATP + BIOT + Apo-[methylcrotonoyl-CoA-carboxylase] => PPi + AMP + H+ + Holo-[methylcrotonoyl-CoA-carboxylase] (rxn06742; conditional)
UDPglucuronate + 3-beta-D-Galactosyl-4-beta-D-galactosyl-O-beta-D-xylosylprotein <=> UDP + beta-D-Glucuronyl-1,3-D-galactosylproteoglycan (rxn06743; conditional)
3-phosphoadenylylsulfate + alpha-D-Glucosyl-1,6-alpha-D-glucosyl-1,6-alpha-D-glucosyl-1,3-1-O- alkyl-2-O-acylglycerol <=> Adenosine 3-5-bisphosphate + H+ + 6-Sulfo-alpha-D-glucosyl-1,6-alpha-D-glucosyl-1,6-alpha-D-glucosyl- 1,3-1-O-alkyl-2-O-acylglycerol (rxn06753; conditional)
Phytofluene + H2 => Phytoene (rxn06784; gapfilling)
zeta-Carotene + H2 => Phytofluene (rxn06785; gapfilling)
UDP-glucose + Cyanohydrin <=> UDP + Cyanoglycoside (rxn06822; conditional)
H2O + Cyanoglycoside <=> D-Glucose + Cyanohydrin (rxn06823; conditional)
trans-Cinnamoyl beta-D-glucoside + Optal <=> D-Glucose + Propyl cinnamate (rxn06843; conditional)
UDP-N-acetyl-D-galactosamine + Fuc-alpha1->2Gal-beta1->3GlcNAc-beta1->3Gal-beta1->4Glc-beta1-1'Cer <=> UDP + Type A glycolipid (rxn06857; gapfilling)
ATP + L-Glutamate + 10-Formyl-THF-L-glutamate => ADP + Phosphate + H+ + 10-Formyl-THF-polyglutamate (rxn06882; gapfilling)
2 O2 + 2 2-Oxoglutarate + Penicillin N => H2O + 2 CO2 + 2 Succinate + Deacetylcephalosporin C (rxn06888; gapfilling)
Spermidine + [enzyme]-lysine <=> H+ + 1,3-Propanediamine + [eIF5A-precursor]-deoxyhypusine (rxn06900; conditional)
O2 + Cl- => Chlorite (rxn06953; conditional)
  requires: chlorite O2-lyase (EC 1.13.11.49)
S-Adenosyl-L-methionine + Methylarsonite <=> S-Adenosyl-homocysteine + 2 H+ + Cacodylate (rxn06966; conditional)
NAD + H+ + Reducedferredoxin <=> NADH + Oxidizedferredoxin (rxn06990; conditional)
2-C-methyl-D-erythritol2-4-cyclodiphosphate + Protein dithiol <=> H2O + 1-Hydroxy-2-methyl-2-butenyl 4-diphosphate + Protein disulfide (rxn06991; gapfilling)
CoA + Indolepyruvate + Oxidizedferredoxin <=> CO2 + S-2-(Indol-3-yl)acetyl-CoA + Reducedferredoxin (rxn07193; conditional)
  requires: Indolepyruvate oxidoreductase subunit IorA (EC 1.2.7.8) AND Indolepyruvate oxidoreductase subunit IorB II (EC 1.2.7.8) AND Indolepyruvate oxidoreductase subunit IorB (EC 1.2.7.8) AND Indolepyruvate ferredoxin oxidoreductase, alpha and beta subunits
NADP + H2 => NADPH + H+ (rxn07200; conditional)
  requires: (NADP-reducing [FeFe]-hydrogenase subunit HndC (EC 1.12.1.3) AND NADP-reducing [FeFe]-hydrogenase subunit HndB (EC 1.12.1.3) AND NADP-reducing [FeFe]-hydrogenase subunit HndA (EC 1.12.1.3) AND NADP-reducing [FeFe]-hydrogenase subunit HndD (EC 1.12.1.3)) OR NADP-reducing hydrogenase, subunit B
11 NADPH + S-Adenosyl-L-methionine + Acetyl-CoA + 18 H+ + 8 Malonyl-CoA => 6 H2O + 11 NADP + 9 CoA + 8 CO2 + S-Adenosyl-homocysteine + Dihydromonacolin L (rxn07217; conditional)
NADPH + Acetyl-CoA + 3 H+ + 3 Malonyl-CoA => H2O + NADP + 4 CoA + 3 CO2 + 6-Methylsalicylate (rxn07218; conditional)
2-Oxoglutarate + H+ + alpha,omega-Diamine <=> L-Glutamate + omega-Aminoaldehyde (rxn07225; conditional)
UDPglucuronate + N-Acetyl-alpha-D-glucosaminyl-(1->4)-beta-D-glucuronosylproteoglycan <=> UDP + beta-D-Glucuronosyl-(1->4)-N-acetyl-alpha-D-glucosaminyl-(1->4)- beta-D-glucuronosylproteoglycan (rxn07240; conditional)
UDPglucuronate + N-Acetyl-beta-D-galactosaminyl-(1->4)-beta-D- glucuronosylproteoglycan <=> UDP + beta-D-Glucuronosyl-(1->3)-N-acetyl-beta-D-galactosaminyl-(1->4)- beta-D-glucuronosylproteoglycan (rxn07241; conditional)
UDP-N-acetylglucosamine + beta-D-Glucuronyl-1,3-D-galactosylproteoglycan <=> UDP + alpha-N-Acetyl-D-glucosaminyl-(1->4)-beta-D-glucuronosyl-(1->3)- beta-D-galactosyl-(1->3)-beta-D-galactosyl-(1->4)-beta-D- xylosylproteoglycan (rxn07268; conditional)
NAD + Spermidine <=> NADH + 2 H+ + Dehydrospermidine (rxn07308; conditional)
NADH + H+ + N-(4-Aminobutylidene)-[enzyme]-lysine <=> NAD + [eIF5A-precursor]-deoxyhypusine (rxn07309; conditional)
[enzyme]-lysine + Dehydrospermidine <=> 1,3-Propanediamine + N-(4-Aminobutylidene)-[enzyme]-lysine (rxn07310; conditional)
2 H2 + 9,9'-Di-cis-zeta-carotene => 15-cis-Phytoene (rxn07341; gapfilling)
2 H2 + 7,9,7',9'-Tetra-cis-lycopene => 9,9'-Di-cis-zeta-carotene (rxn07342; gapfilling)
H2 + 3,4-Dehydrolycopene => Lycopene (rxn07349; gapfilling)
H2 + Hydroxyspirilloxanthin => Rhodovibrin (rxn07354; gapfilling)
H2 + Demethylspheroidene => Chloroxanthin (rxn07365; gapfilling)
gamma-Carotene + H2 => 1',2'-Dihydro-gamma-carotene (rxn07371; gapfilling)
H2O + Phytate => Phosphate + H+ + myo-Inositol 1,2,3,4,6-pentakisphosphate (rxn07414; conditional)
H2O + Phytate => Phosphate + H+ + myo-Inositol pentakisphosphate (rxn07415; conditional)
H2O + Cholesterol-5alpha,6alpha-epoxide <=> 3beta,5alpha,6beta-Cholestanetriol (rxn07428; conditional)
H2O + O2 + L-Lysine => NH3 + H2O2 + 2-Aminoadipate 6-semialdehyde (rxn07429; conditional)
H2O + L-Methionine + trdox <=> trdrd + L-Methionine (S)-S-oxide (rxn07437; conditional)
H2O + L-Methionine + trdox <=> trdrd + L-Methionine (R)-S-oxide (rxn07439; conditional)
  requires: Free methionine-(R)-sulfoxide reductase, contains GAF domain
FAD <=> AMP + Riboflavin cyclic-4',5'-phosphate (rxn07452; conditional)
H2O + Ala-Ala <=> 2 D-Alanine (rxn07466; conditional)
  requires: D-Ala-D-Ala dipeptidase (EC 3.4.13.22) AND D-alanyl-D-alanine dipeptidase (EC 3.4.13.22)
3-phosphoadenylylsulfate + Petromyzonol <=> Adenosine 3-5-bisphosphate + H+ + Petromyzonol 24-sulfate (rxn07604; conditional)
3-phosphoadenylylsulfate + Scymnol <=> Adenosine 3-5-bisphosphate + H+ + 5beta-Scymnol sulfate (rxn07605; conditional)
2 GTP => 2 PPi + 2 H+ + cdiGMP (rxn07846; conditional)
  requires: Diguanylate cyclase (EC 2.7.7.65) => Zinc-regulated DgcZ OR Diguanylate cyclase (EC 2.7.7.65) => DgcP OR Diguanylate cyclase (EC 2.7.7.65) => Globin-coupled heme-based oxygen sensor DgcO
H2O + trans-Zeatin riboside monoiphosphate => Phosphate + H+ + trans-Zeatin riboside (rxn07859; gapfilling)
ATP + ddca + 2-Acyl-sn-glycero-3-phosphoethanolamine dodecanoyl => PPi + AMP + H+ + phosphatidylethanolamine didodecanoyl (rxn07946; gapfilling)
ATP + Myristic acid + 2-Acyl-sn-glycero-3-phosphoethanolamine tetradecanoyl => PPi + AMP + H+ + phosphatidylethanolamine ditetradecanoyl (rxn07947; gapfilling)
ATP + tetradecenoate + 2-Acyl-sn-glycero-3-phosphoethanolamine tetradec-7-enoyl => PPi + AMP + H+ + phosphatidylethanolamine ditetradec-7-enoyl (rxn07948; gapfilling)
  requires: 2-acylglycerophosphoethanolamine acyltransferase (EC 2.3.1.40) OR Acyl-[acyl-carrier-protein] synthetase (EC 6.2.1.20)
ATP + Palmitate + 2-Acyl-sn-glycero-3-phosphoethanolamine (n-C16:0) => PPi + AMP + H+ + phosphatidylethanolamine dihexadecanoyl (rxn07949; gapfilling)
  requires: 2-acylglycerophosphoethanolamine acyltransferase (EC 2.3.1.40) OR Acyl-[acyl-carrier-protein] synthetase (EC 6.2.1.20)
ATP + hexadecenoate + 2-Acyl-sn-glycero-3-phosphoethanolamine hexadec-9-enoyl => PPi + AMP + H+ + phosphatidylethanolamine dihexadec-9enoyl (rxn07950; gapfilling)
ATP + ocdca + 2-Acyl-sn-glycero-3-phosphoethanolamine (n-C18:0) => PPi + AMP + H+ + phosphatidylethanolamine dioctadecanoyl (rxn07951; gapfilling)
  requires: 2-acylglycerophosphoethanolamine acyltransferase (EC 2.3.1.40) OR Acyl-[acyl-carrier-protein] synthetase (EC 6.2.1.20)
ATP + octadecenoate + 2-Acyl-sn-glycero-3-phosphoethanolamine octadec-11-enoyl => PPi + AMP + H+ + phosphatidylethanolamine dioctadec-11-enoyl (rxn07952; gapfilling)
  requires: 2-acylglycerophosphoethanolamine acyltransferase (EC 2.3.1.40) OR Acyl-[acyl-carrier-protein] synthetase (EC 6.2.1.20)
ATP + ddca + 2-Acyl-sn-glycero-3-phosphoglycerol dodecanoyl => PPi + AMP + H+ + Phosphatidylglycerol didodecanoyl (rxn07960; gapfilling)
ATP + Myristic acid + 2-Acyl-sn-glycero-3-phosphoglycerol tetradecanoyl => PPi + AMP + H+ + Phosphatidylglycerol ditetradecanoyl (rxn07961; gapfilling)
ATP + tetradecenoate + 2-Acyl-sn-glycero-3-phosphoglycerol tetradec-7-enoyl => PPi + AMP + H+ + Phosphatidylglycerol ditetradec-7-enoyl (rxn07962; gapfilling)
ATP + Palmitate + 2-Acyl-sn-glycero-3-phosphoglycerol hexadecanoyl => PPi + AMP + H+ + Phosphatidylglycerol dihexadecanoyl (rxn07963; gapfilling)
  requires: 2-acylglycerophosphoethanolamine acyltransferase (EC 2.3.1.40) OR Acyl-[acyl-carrier-protein] synthetase (EC 6.2.1.20)
ATP + hexadecenoate + 2-Acyl-sn-glycero-3-phosphoglycerol hexadec-9-enoyl => PPi + AMP + H+ + Phosphatidylglycerol dihexadec-9-enoyl (rxn07964; gapfilling)
  requires: 2-acylglycerophosphoethanolamine acyltransferase (EC 2.3.1.40) OR Acyl-[acyl-carrier-protein] synthetase (EC 6.2.1.20)
ATP + ocdca + 2-Acyl-sn-glycero-3-phosphoglycerol octadecanoyl => PPi + AMP + H+ + Phosphatidylglycerol dioctadecanoyl (rxn07965; gapfilling)
  requires: 2-acylglycerophosphoethanolamine acyltransferase (EC 2.3.1.40) OR Acyl-[acyl-carrier-protein] synthetase (EC 6.2.1.20)
ATP + octadecenoate + 2-Acyl-sn-glycero-3-phosphoglycerol octadec-11-enoyl => PPi + AMP + H+ + Phosphatidylglycerol dioctadec-11-enoyl (rxn07966; gapfilling)
  requires: 2-acylglycerophosphoethanolamine acyltransferase (EC 2.3.1.40) OR Acyl-[acyl-carrier-protein] synthetase (EC 6.2.1.20)
NADH + H+ + 2-Dehydro-L-gulonate <=> NAD + L-Idonate (rxn07969; gapfilling)
NADPH + H+ + 2-Dehydro-L-gulonate <=> NADP + L-Idonate (rxn07970; conditional)
(R)-3-hydroxy-cis-dodec-5-enoyl-[acyl-carrier protein] <=> H2O + trans-3-cis-5-dodecenoyl-[acyl-carrier protein] (rxn07976; gapfilling)
  requires: 3-hydroxyacyl-[acyl-carrier-protein] dehydratase, FabA form (EC 4.2.1.59) OR 3-hydroxyacyl-[acyl-carrier-protein] dehydratase, FabZ form (EC 4.2.1.59)
(R)-3-hydroxy-cis-myristol-7-eoyl-[acyl-carrier protein] <=> H2O + trans-3-cis-7-myristoleoyl-[acyl-carrier protein] (rxn07977; gapfilling)
  requires: 3-hydroxyacyl-[acyl-carrier-protein] dehydratase, FabA form (EC 4.2.1.59) OR 3-hydroxyacyl-[acyl-carrier-protein] dehydratase, FabZ form (EC 4.2.1.59)
(R)-3-hydroxy-cis-palm-9-eoyl-[acyl-carrier protein] <=> H2O + trans-3-cis-9-palmitoleoyl-[acyl-carrier protein] (rxn07978; gapfilling)
  requires: 3-hydroxyacyl-[acyl-carrier-protein] dehydratase, FabA form (EC 4.2.1.59)
R-3-Hydroxyoctadecanoyl-acyl-carrierprotein- <=> H2O + trans-octadec-2-enoyl-[acyl-carrier protein] (rxn07979; gapfilling)
  requires: 3-hydroxyacyl-[acyl-carrier-protein] dehydratase, FabZ form (EC 4.2.1.59)
(R)-3-hydroxy-cis-vacc-11-enoyl-[acyl-carrier protein] <=> H2O + trans-3-cis-11-vacceoyl-[acyl-carrier protein] (rxn07980; gapfilling)
  requires: 3-hydroxyacyl-[acyl-carrier-protein] dehydratase, FabA form (EC 4.2.1.59)
(R)-3-Hydroxyacyl-[acyl-carrier protein] <=> H2O + But-2-enoyl-[acyl-carrier protein] (rxn07981; gapfilling)
  requires: 3-hydroxyacyl-[acyl-carrier-protein] dehydratase, FabA form (EC 4.2.1.59)
NADPH + H+ + 3-oxo-cis-dodec-5-enoyl-[acyl-carrier protein] <=> NADP + (R)-3-hydroxy-cis-dodec-5-enoyl-[acyl-carrier protein] (rxn07987; gapfilling)
NADPH + H+ + 3-oxo-cis-myristol-7-eoyl-[acyl-carrier protein] <=> NADP + (R)-3-hydroxy-cis-myristol-7-eoyl-[acyl-carrier protein] (rxn07989; gapfilling)
NADPH + H+ + 3-oxo-cis-palm-9-eoyl-[acyl-carrier protein] <=> NADP + (R)-3-hydroxy-cis-palm-9-eoyl-[acyl-carrier protein] (rxn07991; gapfilling)
NADPH + H+ + 3-Oxooctadecanoyl-[acyl-carrier protein] <=> NADP + R-3-Hydroxyoctadecanoyl-acyl-carrierprotein- (rxn07992; gapfilling)
NADPH + H+ + 3-oxo-cis-vacc-11-enoyl-[acyl-carrier protein] <=> NADP + (R)-3-hydroxy-cis-vacc-11-enoyl-[acyl-carrier protein] (rxn07993; gapfilling)
Malonyl-acyl-carrierprotein- + cis-dec-3-enoyl-[acyl-carrier protein] => CO2 + ACP + 3-oxo-cis-dodec-5-enoyl-[acyl-carrier protein] (rxn07997; gapfilling)
Malonyl-acyl-carrierprotein- + cis-dodec-5-enoyl-[acyl-carrier protein] => CO2 + ACP + 3-oxo-cis-myristol-7-eoyl-[acyl-carrier protein] (rxn07998; gapfilling)
Malonyl-acyl-carrierprotein- + Tetradecenoyl-ACP => CO2 + ACP + 3-oxo-cis-palm-9-eoyl-[acyl-carrier protein] (rxn08000; gapfilling)
Malonyl-acyl-carrierprotein- + Palmitoyl-ACP => CO2 + ACP + 3-Oxooctadecanoyl-[acyl-carrier protein] (rxn08001; gapfilling)
Malonyl-acyl-carrierprotein- + Hexadecenoyl-ACP => CO2 + ACP + 3-oxo-cis-vacc-11-enoyl-[acyl-carrier protein] (rxn08002; gapfilling)
H2O + L-alanine-D-glutamate-meso-2,6-diaminoheptanedioate-D-alanine <=> D-Alanine + L-alanine-D-glutamate-meso-2,6-diaminoheptanedioate (rxn08007; gapfilling)
H2O + 5'-Deoxyadenosine <=> Adenine + 5'-deoxyribose (rxn08013; gapfilling)
ATP + Myristic acid + ACP => PPi + AMP + H+ + Myristoyl-ACP (rxn08014; gapfilling)
ATP + ACP + tetradecenoate => PPi + AMP + 2 H+ + Tetradecenoyl-ACP (rxn08015; gapfilling)
  requires: Acyl carrier protein
ATP + Palmitate + ACP => PPi + AMP + 2 H+ + Palmitoyl-ACP (rxn08016; gapfilling)
  requires: 2-acylglycerophosphoethanolamine acyltransferase (EC 2.3.1.40) OR Acyl-[acyl-carrier-protein] synthetase (EC 6.2.1.20)
ATP + ACP + hexadecenoate => PPi + AMP + 2 H+ + Hexadecenoyl-ACP (rxn08017; gapfilling)
  requires: 2-acylglycerophosphoethanolamine acyltransferase (EC 2.3.1.40) OR (Acyl-[acyl-carrier-protein] synthetase (EC 6.2.1.20) AND Acyl carrier protein)
ATP + ACP + octadecenoate => PPi + AMP + 2 H+ + Octadecenoyl-ACP (rxn08018; gapfilling)
ATP + ocdca + ACP => PPi + AMP + 2 H+ + Octadecanoyl-ACP (rxn08019; gapfilling)
ATP + ddca + ACP => PPi + AMP + H+ + Dodecanoyl-ACP (rxn08020; gapfilling)
  requires: Acyl-[acyl-carrier-protein] synthetase (EC 6.2.1.20) AND 2-acylglycerophosphoethanolamine acyltransferase (EC 2.3.1.40) AND Acyl carrier protein
ATP + Decanoate + ACP => PPi + AMP + H+ + Decanoyl-ACP (rxn08021; gapfilling)
  requires: 2-acylglycerophosphoethanolamine acyltransferase (EC 2.3.1.40) OR (Acyl-[acyl-carrier-protein] synthetase (EC 6.2.1.20) AND Acyl carrier protein)
ATP + octanoate + ACP => PPi + AMP + H+ + Octanoyl-ACP (rxn08022; gapfilling)
  requires: 2-acylglycerophosphoethanolamine acyltransferase (EC 2.3.1.40) OR Acyl-[acyl-carrier-protein] synthetase (EC 6.2.1.20)
dTDP-4-acetamido-4,6-dideoxy-D-galactose + Undecaprenyl-diphospho-N-acetylglucosamine-N-acetylmannosaminuronate <=> dTDP + Undecaprenyl-diphospho N-acetylglucosamine-N-acetylmannosaminuronate-N-acetamido-4,6-dideoxy-D-galactose (rxn08023; gapfilling)
  requires: TDP-N-acetylfucosamine:lipid II N-acetylfucosaminyltransferase (EC 2.4.1.325)
Acetyl-CoA + Anthranilate => CoA + N-Acetylanthranilate (rxn08034; gapfilling)
H2O + N-Acetyl-D-galactosamine 1-phosphate => Phosphate + H+ + N-Acetyl-D-chondrosamine (rxn08035; gapfilling)
H2O + N-Acetyl-D-glucosamine1-phosphate => Phosphate + N-Acetyl-D-glucosamine (rxn08038; gapfilling)
FAD + 2 H+ + strcoa <=> FADH2 + (2E)-Octadecenoyl-CoA (rxn08053; gapfilling)
AMP + GTP + H+ <=> ADP + GDP (rxn08066; gapfilling)
AMP + H+ + ITP <=> ADP + IDP (rxn08067; gapfilling)
H2O + N-Acetyl-D-glucosamine(anhydrous)N-Acetylmuramyl-tripeptide <=> L-alanine-D-glutamate-meso-2,6-diaminoheptanedioate + N-Acetyl-D-glucosamine(anhydrous)N-Acetylmuramic acid (rxn08073; gapfilling)
  requires: N-acetylmuramoyl-L-alanine amidase (EC 3.5.1.28) AmpD OR 1,6-anhydro-N-acetylmuramyl-L-alanine amidase OR N-acetylmuramoyl-L-alanine amidase (EC 3.5.1.28)
H2O + N-Acetyl-D-glucosamine(anhydrous)N-Acetylmuramyl-tripeptide <=> N-Acetyl-D-glucosamine + 1,6-anhydrous-N-Acetylmuramyl-tripeptide (rxn08074; gapfilling)
H2O + N-Acetyl-D-glucosamine(anhydrous)N-Acetylmuramyl-tetrapeptide <=> L-alanine-D-glutamate-meso-2,6-diaminoheptanedioate-D-alanine + N-Acetyl-D-glucosamine(anhydrous)N-Acetylmuramic acid (rxn08076; gapfilling)
  requires: N-acetylmuramoyl-L-alanine amidase (EC 3.5.1.28) AmpD OR 1,6-anhydro-N-acetylmuramyl-L-alanine amidase OR N-acetylmuramoyl-L-alanine amidase (EC 3.5.1.28)
H2O + N-Acetyl-D-glucosamine(anhydrous)N-Acetylmuramyl-tetrapeptide <=> D-Alanine + N-Acetyl-D-glucosamine(anhydrous)N-Acetylmuramyl-tripeptide (rxn08077; gapfilling)
H2O + N-Acetyl-D-glucosamine(anhydrous)N-Acetylmuramyl-tetrapeptide <=> N-Acetyl-D-glucosamine + 1,6-anhydrous-N-Acetylmuramyl-tetrapeptide (rxn08078; gapfilling)
  requires: Beta N-acetyl-glucosaminidase (EC 3.2.1.52)
H2O + N-Acetyl-D-glucosamine(anhydrous)N-Acetylmuramic acid <=> N-Acetyl-D-glucosamine + 1,6-anhydrous-N-Acetylmuramate (rxn08080; gapfilling)
L-alanine-D-glutamate <=> L-alanine-L-glutamate (rxn08100; gapfilling)
  requires: L-alanine-DL-glutamate epimerase OR L-alanine-DL-glutamate epimerase (EC 5.1.1.n1)
Pyridoxal phosphate + L-Alanine <=> Pyruvate + Pyridoxamine phosphate (rxn08103; gapfilling)
applipoprotein + phosphatidylethanolamine dihexadecanoyl <=> H+ + Lipoprotein + 2-Acyl-sn-glycero-3-phosphoethanolamine (n-C16:0) (rxn08119; gapfilling)
  requires: Apolipoprotein N-acyltransferase (EC 2.3.1.-) OR Copper homeostasis protein CutE
applipoprotein + Phosphatidylglycerol dihexadecanoyl <=> H+ + Lipoprotein + 2-Acyl-sn-glycero-3-phosphoglycerol hexadecanoyl (rxn08120; gapfilling)
  requires: Apolipoprotein N-acyltransferase (EC 2.3.1.-) OR Copper homeostasis protein CutE
H2O + 1,6-anhydrous-N-Acetylmuramyl-tripeptide <=> L-alanine-D-glutamate-meso-2,6-diaminoheptanedioate + 1,6-anhydrous-N-Acetylmuramate (rxn08123; gapfilling)
  requires: N-acetylmuramoyl-L-alanine amidase (EC 3.5.1.28) AmpD OR 1,6-anhydro-N-acetylmuramyl-L-alanine amidase OR N-acetylmuramoyl-L-alanine amidase (EC 3.5.1.28)
H2O + 1,6-anhydrous-N-Acetylmuramyl-tetrapeptide <=> L-alanine-D-glutamate-meso-2,6-diaminoheptanedioate-D-alanine + 1,6-anhydrous-N-Acetylmuramate (rxn08124; gapfilling)
  requires: N-acetylmuramoyl-L-alanine amidase (EC 3.5.1.28) AmpD OR 1,6-anhydro-N-acetylmuramyl-L-alanine amidase OR N-acetylmuramoyl-L-alanine amidase (EC 3.5.1.28)
H2O + 1,6-anhydrous-N-Acetylmuramyl-tetrapeptide <=> D-Alanine + 1,6-anhydrous-N-Acetylmuramyl-tripeptide (rxn08125; gapfilling)
H2O + ATP + 1,6-anhydrous-N-Acetylmuramate => ADP + MurNAc 6-phosphate (rxn08136; gapfilling)
  requires: Anhydro-N-acetylmuramic acid kinase (EC 2.7.1.-) OR anhydro-N-acetylmuramic acid kinase (EC 2.7.1.170)
L-Aspartate + Ubiquinone-8 <=> H+ + Iminoaspartate + Ubiquinol-8 (rxn08166; gapfilling)
L-Aspartate + Menaquinone 8 <=> H+ + Iminoaspartate + Menaquinol 8 (rxn08167; gapfilling)
L-Aspartate + Fumarate <=> Succinate + H+ + Iminoaspartate (rxn08168; gapfilling)
2 S-Adenosyl-L-methionine + phosphatidylethanolamine dihexadec-9enoyl <=> 2 S-Adenosyl-homocysteine + 3 H+ + cyclopropane phosphatidylethanolamine dihexadec-9,10-cyclo-anoyl (rxn08206; gapfilling)
2 S-Adenosyl-L-methionine + Phosphatidylglycerol dihexadec-9-enoyl <=> 2 S-Adenosyl-homocysteine + 2 H+ + cyclopropane phosphatidylglycerol dihexadec-9,10-cyclo-anoyl (rxn08207; gapfilling)
2 S-Adenosyl-L-methionine + phosphatidylethanolamine dioctadec-11-enoyl <=> 2 S-Adenosyl-homocysteine + 3 H+ + cyclopropane phosphatidylethanolamine dioctadec-11,12-cyclo-anoyl (rxn08208; gapfilling)
2 S-Adenosyl-L-methionine + Phosphatidylglycerol dioctadec-11-enoyl <=> 2 S-Adenosyl-homocysteine + 2 H+ + cyclopropane phosphatidylglycerol dioctadec-11,12-cyclo-anoyl (rxn08209; gapfilling)
H2O + cardiolipin tetradodecanoyl <=> 1,2-didodecanoyl-sn-glycerol 3-phosphate + Phosphatidylglycerol didodecanoyl (rxn08219; gapfilling)
H2O + cardiolipin tetratetradecanoyl <=> 1,2-ditetradecanoyl-sn-glycerol 3-phosphate + Phosphatidylglycerol ditetradecanoyl (rxn08220; gapfilling)
H2O + cardiolipin tetratetradec-7-enoyl <=> 1,2-ditetradec-7-enoyl-sn-glycerol 3-phosphate + Phosphatidylglycerol ditetradec-7-enoyl (rxn08221; gapfilling)
H2O + cardiolipin tetrahexadecanoyl <=> 1,2-dihexadecanoyl-sn-glycerol 3-phosphate + Phosphatidylglycerol dihexadecanoyl (rxn08222; gapfilling)
H2O + cardiolipin tetrahexadec-9-enoyl <=> 1,2-dihexadec-9-enoyl-sn-glycerol 3-phosphate + Phosphatidylglycerol dihexadec-9-enoyl (rxn08223; gapfilling)
H2O + cardiolipin tetraoctadecanoyl <=> 1,2-dioctadecanoyl-sn-glycerol 3-phosphate + Phosphatidylglycerol dioctadecanoyl (rxn08224; gapfilling)
H2O + cardiolipin tetraoctadec-11-enoyl <=> 1,2-dioctadec-11-enoyl-sn-glycerol 3-phosphate + Phosphatidylglycerol dioctadec-11-enoyl (rxn08225; gapfilling)
2 Phosphatidylglycerol didodecanoyl <=> Glycerol + cardiolipin tetradodecanoyl (rxn08226; gapfilling)
2 Phosphatidylglycerol ditetradecanoyl <=> Glycerol + cardiolipin tetratetradecanoyl (rxn08227; gapfilling)
2 Phosphatidylglycerol ditetradec-7-enoyl <=> Glycerol + cardiolipin tetratetradec-7-enoyl (rxn08228; gapfilling)
2 Phosphatidylglycerol dihexadecanoyl <=> Glycerol + cardiolipin tetrahexadecanoyl (rxn08229; gapfilling)
2 Phosphatidylglycerol dihexadec-9-enoyl <=> Glycerol + cardiolipin tetrahexadec-9-enoyl (rxn08230; gapfilling)
2 Phosphatidylglycerol dioctadecanoyl <=> Glycerol + cardiolipin tetraoctadecanoyl (rxn08231; gapfilling)
2 Phosphatidylglycerol dioctadec-11-enoyl <=> Glycerol + cardiolipin tetraoctadec-11-enoyl (rxn08232; gapfilling)
Carnitine + gamma-butyrobetainyl-CoA <=> H+ + gamma-butyrobetaine + Carnitinyl-CoA (rxn08254; gapfilling)
  requires: Crotonobetainyl-CoA:carnitine CoA-transferase (EC 2.8.3.-) OR Crotonobetainyl-CoA:carnitine CoA-transferase (EC 2.8.3.21)
ATP + CoA + Carnitine => ADP + Phosphate + Carnitinyl-CoA (rxn08255; gapfilling)
  requires: Crotonobetaine carnitine-CoA ligase (EC 6.3.2.-) OR Crotonobetaine--CoA ligase OR Carnitine--CoA ligase
H+ + Carnitinyl-CoA <=> D-carnitinyl-CoA (rxn08256; gapfilling)
crotonobetaine + Carnitinyl-CoA => Carnitine + crotonobetainyl-CoA (rxn08257; conditional)
  requires: Crotonobetainyl-CoA:carnitine CoA-transferase (EC 2.8.3.-)
H2O + H+ + dATP <=> NH3 + dITP (rxn08313; gapfilling)
H2O + 2,3-dihydroxybenzoylserine <=> L-Serine + 2,3-Dihydroxybenzoate (rxn08328; gapfilling)
NADPH + H+ + 2,5-diketo-D-gluconate <=> NADP + 2-Dehydro-L-gulonate (rxn08345; conditional)
NADH + H+ + 2,5-diketo-D-gluconate <=> NAD + 5-Dehydrogluconate (rxn08346; gapfilling)
NADPH + H+ + 2,5-diketo-D-gluconate <=> NADP + 5-Dehydrogluconate (rxn08347; conditional)
  requires: 2-ketoaldonate reductase, broad specificity (EC 1.1.1.215) (EC 1.1.1.-) OR 2-ketoaldonate reductase, broad specificity (EC 1.1.1.215) OR gluconate 2-dehydrogenase (EC 1.1.1.215)
S-Adenosyl-L-methionine + 2-Octaprenyl-3-methyl-5-hydroxy-6-methoxy-1,4-benzoquinol <=> S-Adenosyl-homocysteine + H+ + Ubiquinol-8 (rxn08353; gapfilling)
  requires: 3-demethylubiquinol 3-O-methyltransferase (EC 2.1.1.64)
ATP + 1-Deoxy-D-xylulose => ADP + H+ + 1-deoxy-D-xylulose5-phosphate (rxn08380; gapfilling)
  requires: Xylulose kinase (EC 2.7.1.17)
NADH + H+ + trans-3-cis-5-dodecenoyl-[acyl-carrier protein] <=> NAD + cis-dodec-5-enoyl-[acyl-carrier protein] (rxn08386; gapfilling)
NADPH + H+ + trans-3-cis-5-dodecenoyl-[acyl-carrier protein] <=> NADP + cis-dodec-5-enoyl-[acyl-carrier protein] (rxn08387; gapfilling)
NADH + H+ + trans-3-cis-7-myristoleoyl-[acyl-carrier protein] <=> NAD + Tetradecenoyl-ACP (rxn08390; gapfilling)
NADPH + H+ + trans-3-cis-7-myristoleoyl-[acyl-carrier protein] <=> NADP + Tetradecenoyl-ACP (rxn08391; gapfilling)
NADH + H+ + trans-3-cis-9-palmitoleoyl-[acyl-carrier protein] <=> NAD + Hexadecenoyl-ACP (rxn08394; gapfilling)
NADPH + H+ + trans-3-cis-9-palmitoleoyl-[acyl-carrier protein] <=> NADP + Hexadecenoyl-ACP (rxn08395; gapfilling)
NADH + H+ + trans-octadec-2-enoyl-[acyl-carrier protein] <=> NAD + Octadecanoyl-ACP (rxn08396; gapfilling)
  requires: Enoyl-[acyl-carrier-protein] reductase [NADH] (EC 1.3.1.9) OR Enoyl-[acyl-carrier-protein] reductase [FMN, NADH] (EC 1.3.1.9), FabK => refractory to triclosan OR Enoyl-[acyl-carrier-protein] reductase of FASI (EC 1.3.1.9)
NADPH + H+ + trans-octadec-2-enoyl-[acyl-carrier protein] <=> NADP + Octadecanoyl-ACP (rxn08397; gapfilling)